mannosylerythritol lipids biosynthesis (MetaCyc pathway; reactions matched in BKMS-react)

1. GDP-alpha-D-mannose + erythritol = 4-O-(beta-D-mannosyl)-erythritol + GDP + H+
   enzyme:  (EC 2.4.1)
   note: natural substrates
   ids: MetaCyc RXN-23181
2. acyl-CoA + 4-O-(beta-D-mannosyl)-erythritol = 4-O-(2'-O-acyl-beta-D-mannopyranosyl)-erythritol + coenzyme A
   enzyme:  (EC 2.3.1)
   note: natural substrates, generic
   ids: MetaCyc RXN-23182
3. acyl-CoA + 4-O-(2'-O-acyl-beta-D-mannopyranosyl)-erythritol = mannosylerythritol lipid D + coenzyme A
   enzyme:  (EC 2.3.1)
   note: natural substrates, generic
   ids: MetaCyc RXN-23183
4. acetyl-CoA + mannosylerythritol lipid D = mannosylerythritol lipid B + coenzyme A
   enzyme:  (EC 2.3.1)
   note: natural substrates
   ids: MetaCyc RXN-23184
5. acetyl-CoA + mannosylerythritol lipid D = mannosylerythritol lipid C + coenzyme A
   enzyme:  (EC 2.3.1)
   note: natural substrates
   ids: MetaCyc RXN-23185
6. acetyl-CoA + mannosylerythritol lipid B = mannosylerythritol lipid A + coenzyme A
   enzyme:  (EC 2.3.1)
   note: natural substrates
   ids: MetaCyc RXN-23186
7. acetyl-CoA + mannosylerythritol lipid C = mannosylerythritol lipid A + coenzyme A
   enzyme:  (EC 2.3.1)
   note: natural substrates
   ids: MetaCyc RXN-23187
Gene names in square brackets are Swiss-Prot proteins with that EC number.